Relations of Homo sapiens IFT56 in Comparative Toxicogenomics Database, through Pathway Commons
Pathway Commons computed the links between genes from records about chemicals. Many just mean that two genes share a chemical or a treatment in the cited papers.

IFT56 is affected by 17beta-estradiol [PMID 22574217]; CGP 52608 [PMID 28238834]; aflatoxin M1 [PMID 30928695]; all-trans-retinoic acid [PMID 33167477]; aristolochic acid A [PMID 33212167]; atrazine [PMID 22378314]; benzo[a]pyrene [PMID 27901495]; bisphenol A [PMID 31601247]; cyclosporin A [PMID 20106945, 25562108]; dicrotophos [PMID 28302478]; methyl methanesulfonate [PMID 23649840]; nickel sulfate [PMID 22714537]; potassium chromate [PMID 22714537]; silicon dioxide [PMID 25895662]; sunitinib [PMID 31533062]; trichostatin A [PMID 24935251]; vorinostat [PMID 27188386].
IFT56 is in a complex with RORA.